Pathway figure: Curcuminoid biosynthetic pathway in Curcuma longa
Paper: Heterologous Production of Curcuminoids. J. L. Rodrigues, et al. Microbiol Mol Biol Rev. 2015 Mar;79(1):39-60. PMC4402967, F1

Caption: Curcuminoid biosynthetic pathway in Curcuma longa. Cinnamic acid is synthesized from phenylalanine by phenylalanine ammonia lyase (PAL) and converted to coumaric acid by cinnamate-4-hydroxylase (C4H). Then, 4-coumarate-CoA ligase (4CL) converts coumaric acid to coumaroyl-CoA, and p-coumaroyl shikimate transferase (CST), p-coumaroyl 5-O-shikimate 3′-hydroxylase (CS3′H), and caffeoyl-CoA O-methyltransferase (CCoAOMT) convert it to feruloyl-CoA. Coumaroyl-CoA and feruloyl-CoA are then converted by diketide-CoA synthase (DCS) to diketide-CoAs by condensation with malonyl-CoA. In the end, curcumin synthases (CURSs) catalyze the formation of curcuminoids by condensing the diketide-CoAs with coumaroyl-CoA and feruloyl-CoA. Depending on the combination, different curcuminoids are produced, namely, bisdemethoxycurcumin, demethoxycurcumin, and curcumin. The route indicated by dashed arrows corresponds to a less central phenylpropanoid pathway and may not occur in vivo in C. longa.
